BRCA1-C complex
Type: complex
Organism: Homo sapiens
Identifier: SIGNOR-C299
Members: manganese(2+), zinc(2+), double-stranded DNA, RBBP8, MRE11/RAD50/NBS1, BRCA1-BARD1 complex

Curated causal relations that act on it:
1. BRCA1-BARD1 complex (complex: BRCA1, BARD1) is a component of BRCA1-C complex (complex).
  Evidence (PMID 25400280): The BRCA1–C complex consisting of BRCA1, Mre11:Rad50:Nbs1 (collectively known as the MRN complex) and CtIP plays a role in DSB end resection, a process that also involves EXO1 and DNA2
2. MRE11/RAD50/NBS1 (complex: NBN, MRE11, RAD50) is a component of BRCA1-C complex (complex).
  Evidence (PMID 25400280): The BRCA1–C complex consisting of BRCA1, Mre11:Rad50:Nbs1 (collectively known as the MRN complex) and CtIP plays a role in DSB end resection, a process that also involves EXO1 and DNA2
3. RBBP8 (DNA endonuclease RBBP8) is a component of BRCA1-C complex (complex); regulator modified by phosphorylation:Ser327.
  Evidence (PMID 25400280): The BRCA1–C complex consisting of BRCA1, Mre11:Rad50:Nbs1 (collectively known as the MRN complex) and CtIP plays a role in DSB end resection, a process that also involves EXO1 and DNA2 The interaction between BRCA1 and CtIP within this complex is mediated by CDK‐dependent phosphorylation of CtIP‐S327
4. double-stranded DNA (chemical) is a component of BRCA1-C complex (complex).
  Evidence (PMID 25400280): The BRCA1–C complex consisting of BRCA1, Mre11:Rad50:Nbs1 (collectively known as the MRN complex) and CtIP plays a role in DSB end resection, a process that also involves EXO1 and DNA2
5. manganese(2+) (chemical) is a component of BRCA1-C complex (complex).
  Evidence (PMID 25400280): The BRCA1–C complex consisting of BRCA1, Mre11:Rad50:Nbs1 (collectively known as the MRN complex) and CtIP plays a role in DSB end resection, a process that also involves EXO1 and DNA2
6. zinc(2+) (chemical) is a component of BRCA1-C complex (complex).
  Evidence (PMID 25400280): The BRCA1–C complex consisting of BRCA1, Mre11:Rad50:Nbs1 (collectively known as the MRN complex) and CtIP plays a role in DSB end resection, a process that also involves EXO1 and DNA2